utp25 interaction enabled by capn3b (D.rerio)
Organism: Danio rerio
Type: Gene Ontology causal activity model

Activities:
1. protein binding, enabled by capn3b [PMID 35878425]

Gene products: capn3b